Curated chemical-gene interactions, Comparative Toxicogenomics Database
Organism: Rattus norvegicus

Interactions in context:
- the compound promotes the reaction [Glutamic Acid results in increased expression of SLC3A2 mRNA] (PMID 25551766)
- the compound promotes the reaction [Glutamic Acid results in increased expression of SLC7A11 mRNA] (PMID 25551766)

Effects on cell and tissue processes:
- the compound inhibits the reaction [Glutamic Acid results in increased cell death], in PC12 Cells (PMID 25551766)
- the compound inhibits the reaction [Yi-Gan San inhibits the reaction [Glutamic Acid results in increased cell death]], in PC12 Cells (PMID 25551766)

Compound: procyanidin B1 (MeSH C479579)
